Possible Homo sapiens genes, matched automatically to the figure's text: EGFR, PTEN, TSC1, TSC2, MTOR, CDK2, CXCR4, VHL

Caption: The mTOR pathway and its interactions with other important pathways and cellular process relevant to cancer.
Paper: Prognostic markers in renal cell carcinoma: A focus on the ‘mammalian target of rapamycin’ pathway. Ramy F. Youssef, et al. Arab J Urol. 2012 Jun;10(2):110-117. PMC4442886, Figure 1
Pathway figure: MTOR pathway and its interactions with other important pathways and cellular process relevant to cancer
